Undecaprenol
KEGG compound C01968

## Properties
  Formula: C56H92
  Exact mass: 764.7199
  Mol weight: 765.33

## Classification
  Lipids > PR  Prenol lipids > PR03 Polyprenols > PR0301 Bactoprenols

## Cross-references
  CAS: 15575-14-1
  PubChem: 5069
  ChEBI: 16591
  LIPIDMAPS: LMPR03010007
  J-GLOBAL: J28.588I
